Relations of Homo sapiens CHST2 in Recon X, through Pathway Commons
The pairs below are inferred automatically from reactions and complexes. Any citations are for those, not for the pair itself.

CHST2 catalyses a step that follows the step catalysed by B3GNT2 [PMID 9405606, 9722682, 10330415, 10491328, 10747980, 10913333 and 8 more]; B3GNT3 [PMID 9405606, 9722682, 10330415, 10491328, 10747980, 10913333 and 8 more]; B3GNT4 [PMID 9405606, 9722682, 10330415, 10491328, 10747980, 10913333 and 8 more]; B3GNT7 [PMID 9405606, 9722682, 10330415, 10491328, 10747980, 10913333 and 8 more]; B3GNT8 [PMID 9405606, 9722682, 10330415, 10491328, 10747980, 10913333 and 8 more]; B3GNTL1 [PMID 9405606, 9722682, 10330415, 10491328, 10747980, 10913333 and 8 more]; B4GAT1 [PMID 9405606, 9722682, 10330415, 10491328, 10747980, 10913333 and 8 more]; SLC35B2 [PMID 8619989, 9722682, 10330415, 10491328, 10913333, 11042394 and 6 more].
CHST2 catalyses a step that precedes the step catalysed by B4GALT1 [PMID 1903938, 3094506, 3144273, 9405390, 9435216, 9722682 and 8 more]; B4GALT5 [PMID 1903938, 3094506, 3144273, 9405390, 9435216, 9722682 and 8 more].
CHST2 controls consumption of 3'-phosphonato-5'-adenylyl sulfate(4-) [PMID 9722682, 10330415, 10491328, 10913333, 11042394, 11278593 and 3 more].
CHST2 controls production of adenosine 3',5'-bismonophosphate(4-) [PMID 9722682, 10330415, 10491328, 10913333, 11042394, 11278593 and 3 more].